Reaction: prostaglandin C1 (MNXM1108268) [side 1] = prostaglandin C1 (MNXM1108268) [side 2]
Mass and charge balanced. Transport between compartments.

The same reaction in each source database:
- BiGG: Prostaglandin C1(1-) [model boundary] = Prostaglandin C1(1-) [extracellular]
- BiGG: Prostaglandin C1(1-) [cytosol] = Prostaglandin C1(1-) [extracellular]
- VMH: prostaglandin C1(1-) [extracellular] => prostaglandin C1(1-) [cytosol]

Names: Prostaglandin C1(1-) exchange; Organic anion transporter 5 Utilized transport

Source identifiers: BiGG EX_HC02206_e, BiGG r2358, VMH r2358
MetaNetX MNXR106242
